Pathway figure: Chemical disruption of Wnt-dependent cell fate decision-making mechanisms in cancer and regenerative medicine
Paper: Chemical disruption of Wnt-dependent cell fate decision-making mechanisms in cancer and regenerative medicine. Lawrence Lum, et al. Curr Med Chem. ;22(35):4091-4103. PMC4697282, F2
Candidate Homo sapiens genes, from OCR of the figure and alias matching: TNKS, PORCN, WLS
Candidate Mus musculus genes, from OCR of the figure and alias matching: Tnks, Porcn, Wls

Caption: Left: Inhibition of endoplasmic reticulum-localized Porcn results in loss of Wnt fatty acylation. Wnt proteins devoid of their lipid moiety are not recognized by the Wntless (Wls) chaperone resulting in their sequestration in the secretory pathway. Wnt molecules in addition to regulating β-catenin/TCF activity control other cellular responses not depicted here. Right: Disruption of Tnks1 & 2 activity with chemicals results in loss of Axin protein PARylation, a biochemical change that promotes Axin destruction by ubiquitinylation. Thus in cells treated with Tnks inhibitors, Axin accumulates and accelerates the rate of β-catenin turnover. Without a sufficient abundance of β-catenin, the TCF/LEF proteins are unable to elicit a meaningful transcriptional response. The turnover rate of other proteins in addition to β-catenin that are regulated by Tnks and Axin are not depicted here but discussed in Section 3.
